Category: Phosphatase 2A regulatory subunit A
Organism: Homo sapiens
Source: UniProt family, family

Members (2):
1. PPP2R1A, PPP2R1B